tasquinimod
Rattus norvegicus, Comparative Toxicogenomics Database, MeSH C516109

Tasquinimod analog results in increased expression of mRNA:
- Ahrr, Cyp1a1, Cyp1a2 (PMID 28433708)

Tasquinimod analog binds to protein:
- Ahr (PMID 29908305)

Tasquinimod analog results in increased activity of protein:
- Ahr (PMID 28433708)

Tasquinimod analog results in increased expression of protein:
- Cyp1a1 (PMID 29908305)

Tasquinimod metabolite results in increased expression of protein:
- Cyp1a1 (PMID 28433708)

Tasquinimod results in increased activity of protein:
- Cyp1a1 (PMID 39580082)

Effects on cell and tissue processes:
- tasquinimod analog results in increased ketone body biosynthetic process, in Serum (PMID 28433708)
- [tasquinimod analog results in increased ketone body biosynthetic process] which results in increased abundance of 3-Hydroxybutyric Acid, in Serum (PMID 28433708)
- tasquinimod analog results in increased negative regulation of cellular metabolic process, in Liver, Hepatocytes, Cell Line, Tumor (PMID 29908305)
- tasquinimod analog results in increased positive regulation of hemopoiesis, in Liver (PMID 28433708)
- tasquinimod analog results in decreased positive regulation of organ growth, in Thymus Gland (PMID 28433708)
- tasquinimod analog affects retinoid metabolic process, in Liver (PMID 28433708)
- tasquinimod analog affects retinoid metabolic process, in Serum (PMID 28433708)
- tasquinimod analog affects retinoid metabolic process, in Kidney (PMID 28433708)
- [tasquinimod analog affects retinoid metabolic process] which results in decreased abundance of 4-hydroxyretinoic acid, in Liver (PMID 28433708)
- [tasquinimod analog affects retinoid metabolic process] which results in decreased abundance of 9-cis-4-oxo-13,14-dihydro-retinoic acid, in Liver (PMID 28433708)
- [tasquinimod analog affects retinoid metabolic process] which results in decreased abundance of 9-cis-4-oxo-13,14-dihydro-retinoic acid, in Serum (PMID 28433708)
- [tasquinimod analog affects retinoid metabolic process] which results in decreased abundance of Isotretinoin, in Serum (PMID 28433708)
- [tasquinimod analog affects retinoid metabolic process] which results in decreased abundance of retinol palmitate, in Liver (PMID 28433708)
- [tasquinimod analog affects retinoid metabolic process] which results in decreased abundance of retinol palmitate, in Serum (PMID 28433708)
- [tasquinimod analog affects retinoid metabolic process] which results in increased abundance of retinol palmitate, in Kidney (PMID 28433708)
- [tasquinimod analog affects retinoid metabolic process] which results in increased abundance of Vitamin A, in Serum (PMID 28433708)
- [tasquinimod analog affects retinoid metabolic process] which results in increased abundance of Vitamin A, in Kidney (PMID 28433708)
- tasquinimod analog results in decreased triglyceride homeostasis, in Serum (PMID 28433708)
- [tasquinimod analog results in decreased triglyceride homeostasis] which results in decreased abundance of Triglycerides, in Serum (PMID 28433708)
